Nucleotide
KEGG compound C00215

Reactions:
* NDP + H2O <=> Nucleotide + Orthophosphate (R00329, EC 3.6.1.6)
* Nucleoside triphosphate + H2O <=> Nucleotide + Diphosphate (R01532, EC 3.6.1.9)
* Nucleotide + Deoxynucleoside <=> Nucleoside + Deoxynucleoside 5'-phosphate (R07341, EC 2.7.1.77)

Comment:
* Generic compound in reaction hierarchy

Cross-references:
* PubChem: 3515
